Curated chemical-gene interactions, Comparative Toxicogenomics Database
Organism: Danio rerio

Effects on cell and tissue processes:
- [[chromic chloride results in increased abundance of Chromium] which affects purine nucleoside metabolic process] which results in decreased abundance of the compound, in Embryo, Nonmammalian (PMID 36727205)
- [[Potassium Dichromate results in increased abundance of Chromium] which affects purine nucleoside metabolic process] which results in decreased abundance of the compound, in Embryo, Nonmammalian (PMID 36727205)

Compound: Deoxyadenosines (MeSH D003839)
